Pathway: pyridoxal 5'-phosphate biosynthesis
Organism: Methanosphaera stadtmanae (strain ATCC 43021 / DSM 3091 / JCM 11832 / MCB-3)

Class: Cofactor biosynthesis

Member: Pyridoxal 5'-phosphate synthase subunit PdxS, gene pdxS (Msp_0072), UniProt Q2NI73, EC 4.3.3.6
  aldehydo-D-ribose 5-phosphate + D-glyceraldehyde 3-phosphate + L-glutamine = pyridoxal 5'-phosphate + L-glutamate + phosphate + 3 H2O + H(+) [RHEA:31507]
  Evidence for the pathway: by sequence model
Member: Pyridoxal 5'-phosphate synthase subunit PdxT, gene pdxT (Msp_0671), UniProt Q2NGI4, EC 4.3.3.6, 3.5.1.2
  aldehydo-D-ribose 5-phosphate + D-glyceraldehyde 3-phosphate + L-glutamine = pyridoxal 5'-phosphate + L-glutamate + phosphate + 3 H2O + H(+) [RHEA:31507]
  L-glutamine + H2O = L-glutamate + NH4(+) [RHEA:15889]
  Function: Catalyzes the hydrolysis of glutamine to glutamate and ammonia as part of the biosynthesis of pyridoxal 5'-phosphate. The resulting ammonia molecule is channeled to the active site of PdxS.
  Evidence for the pathway: by sequence model
